CHEBI:166824+CHEBI:53000+HLA-DQA1+HLA-DRB1
Organism: Homo sapiens
Identifier: complex of CHEBI:166824_CHEBI:53000_P01909_P01912

Regulation collected from pathway and interaction resources:
LAG3 (Lymphocyte activation gene 3 protein) inhibits CHEBI:166824+CHEBI:53000+HLA-DQA1+HLA-DRB1 [SIGNOR; PMID 35413245]